Organism: Homo sapiens
Source: PhosphoSitePlus regulatory sites

Modified sites with a known effect (20):
- S39 phosphorylation: AGGTDPAsPDTSSPG | process: transcription, induced | note: mRNA expression of central SREBP-1 target genes;  Phosphorylation interferes with lipid metabolism and the secretory activity of liver cells. | PMID 25353341
- T59 phosphorylation: AGSGAGGtDPASPDT | function: protein stabilization | process: cell growth, induced; transcription, induced | protein binding: PKM (induced) | note: PKM2  interaction with nuclear  SREBP-1a increases SREBP-target  gene expression and subsequent  lipid biosynthesis in cancer cells. | PMID 29514980
- S63 phosphorylation: AGGTDPAsPDTSSPG | process: transcription, induced | PMID 22384276
- T81 phosphorylation: SPPQPAPtPLKMYPS | process: transcription, induced | note: mRNA expression of central SREBP-1 target genes;  Phosphorylation interferes with lipid metabolism and the secretory activity of liver cells. | PMID 25353341
- S93 phosphorylation: YPSMPAFsPGPGIKE | process: transcription, induced | note: mRNA expression of central SREBP-1 target genes;  Phosphorylation interferes with lipid metabolism and the secretory activity of liver cells. | PMID 25353341
- S117 phosphorylation: YPSMPAFsPGPGIKE | function: sumoylation | process: transcription, induced; transcription, altered | PMID 10915800; 18403372; 20863500; 22384276
- K123 sumoylation: FSPGPGIkEESVPLS | process: transcription, inhibited | PMID 12615929
- S314 phosphorylation: IEKRYRSsINDKIIE | domain HLH | function: molecular association, regulation | process: transcription, inhibited | protein binding: SREBP-1 iso3 (disrupted) | note: inhibits lipogenesis | PMID 16381800
- R321 dimethylation: APASAQSrGEKRTAH | function: protein stabilization; molecular association, regulation | process: cell growth, induced; transcription, induced | protein binding: FBXW7 (disrupted) | note: PRMT5 knockdown caused faster degradation,   PRMT5-induced methylation prevented phosphorylation of SREBP1A on S430 | PMID 26759235
- K324 acetylation: SAQSRGEkRTAHNAI | domain HLH | function: protein stabilization; ubiquitination | process: transcription, induced | PMID 12640139; 20595232
- K333 acetylation: TAHNAIEkRYRSSIN | domain HLH | function: protein stabilization; ubiquitination | process: transcription, induced | PMID 12640139; 20595232
- S338 phosphorylation: IEKRYRSsINDKIIE | domain HLH | function: molecular association, regulation | process: transcription, inhibited | protein binding: SREBP-1 (disrupted) | note: inhibits lipogenesis | PMID 16381800
- S372 phosphorylation: TAVHKSKsLKDLVSA | function: protein stabilization; intracellular localization; activity, inhibited | process: transcription, induced; transcription, inhibited | note: inhibits proteolytic processing; inhibits lipogenesis | PMID 21459323; 30733434; 33675805
- T402 phosphorylation: TEVEDTLtPPPSDAG | process: transcription, induced | note: mRNA expression of central SREBP-1 target genes;  Phosphorylation interferes with lipid metabolism and the secretory activity of liver cells. | PMID 25353341
- S410 phosphorylation: PPPSDAGsPFQSSPL | function: protein degradation; activity, inhibited | PMID 19126544
- K418 sumoylation: DVLMEGVkTEVEDTL | process: transcription, inhibited | PMID 12615929
- T426 phosphorylation: TEVEDTLtPPPSDAG | function: protein degradation; molecular association, regulation; ubiquitination; phosphorylation | process: transcription, induced | protein binding: FBXW7 (induced) | PMID 16825193; 19126544; 22384276; 26759235
- S430 phosphorylation: DTLTPPPsDAGSPFQ | function: protein degradation; molecular association, regulation; ubiquitination; phosphorylation | process: transcription, induced | protein binding: FBXW7 (induced) | PMID 16825193; 19126544; 26759235
- S434 phosphorylation: PPPSDAGsPFQSSPL | function: protein degradation; molecular association, regulation; activity, inhibited; phosphorylation | protein binding: FBXW7 (induced) | PMID 19126544
- S439 phosphorylation: AGSPFQSsPLSLGSR | function: protein stabilization | process: cell cycle regulation; transcription, induced | note: specific for mitotic cells regulates G1/S cell cycle | PMID 16880739

Protein: SREBF1 (sterol regulatory element binding transcription factor 1)
Protein type: DNA-binding; Membrane protein, integral; Membrane protein, multi-pass; Transcription factor
UniProt: P36956
